MNXR200873: reaction in the MetaNetX namespace

Reaction: mycophenolyl-CoA + propanoyl-CoA = (6E)-8-(4-hydroxy-6-methoxy-7-methyl-3-oxo-1,3-dihydro-2-benzofuran-5-yl)-3-oxo-2,6-dimethyloct-6-enoyl-CoA + CoA
Mass and charge balanced.
Compounds:
- mycophenolyl-CoA (MNXM1128727; chebi:167447), C38H50N7O21P3S, charge -4, SMILES COC1=C(C/C=C(\C)CCC(=O)SCCNC(=O)CCNC(=O)[C@H](O)C(C)(C)COP(=O)([O-])OP(=O)([O-])OC[C@H]2O[C@@H](N3C=NC4=C3N=CN=C4N)[C@H](O)[C@@H]2OP(=O)([O-])[O-])C(O)=C2C(=O)OCC2=C1C
- propanoyl-CoA (MNXM1364266; chebi:57392), C24H36N7O17P3S, charge -4, SMILES CCC(=O)SCCNC(=O)CCNC(=O)[C@H](O)C(C)(C)COP(=O)([O-])OP(=O)([O-])OC[C@H]1O[C@@H](N2C=NC3=C2N=CN=C3N)[C@H](O)[C@@H]1OP(=O)([O-])[O-]
- (6E)-8-(4-hydroxy-6-methoxy-7-methyl-3-oxo-1,3-dihydro-2-benzofuran-5-yl)-3-oxo-2,6-dimethyloct-6-enoyl-CoA (MNXM1128983; chebi:167867), C41H54N7O22P3S, charge -4, SMILES COC1=C(C/C=C(\C)CCC(=O)C(C)C(=O)SCCNC(=O)CCNC(=O)[C@H](O)C(C)(C)COP(=O)([O-])OP(=O)([O-])OC[C@H]2O[C@@H](N3C=NC4=C3N=CN=C4N)[C@H](O)[C@@H]2OP(=O)([O-])[O-])C(O)=C2C(=O)OCC2=C1C
- CoA (MNXM727276; chebi:57287), C21H32N7O16P3S, charge -4, SMILES CC(C)(COP(=O)([O-])OP(=O)([O-])OC[C@H]1O[C@@H](N2C=NC3=C2N=CN=C3N)[C@H](O)[C@@H]1OP(=O)([O-])[O-])[C@@H](O)C(=O)NCCC(=O)NCCS

The same reaction in each source database:
- Rhea 67236: mycophenolyl-CoA + propanoyl-CoA = (6E)-8-(4-hydroxy-6-methoxy-7-methyl-3-oxo-1,3-dihydro-2-benzofuran-5-yl)-3-oxo-2,6-dimethyloct-6-enoyl-CoA + CoA
